MDM2 protein (gene MDM2, UniProt A5PJW5, BMDBP02310)

Organism: Bos taurus
Type: enzyme
General function: Involved in protein binding

Associated metabolites:
Zinc